Mechanism controlling adipogenesis and the physiology of adipose tissue
Nonreceptor tyrosine phosphatase Shp2 promotes adipogenesis through inhibition of p38 MAP kinase. Zhao He, et al. Proc Natl Acad Sci U S A. 2013 Jan 2;110(1):E79-E88. PMC3538237, F1

Mechanism controlling adipogenesis and the physiology of adipose tissue. Shown is the essential role of Shp2 in promoting adipogenesis at least in part via regulation of signaling through the TAO2-p38-p300-PPARγ pathway. The adipose tissue plays a variety of important physiological roles in mammals by secretion of various adipokines, including leptin that regulates blood pressure.

Automatic matches of the figure's words to Homo sapiens gene names (unchecked): MAPK12, MAPK11, PPARA, MAPK13, PPARG, MAPK14, PPARD, EP300, MAP2K6, MAP2K3, PTPN11, TAOK2, SLC39A4
